Organism: Xylella fastidiosa (strain M12)

Sub-pathway: L-homocysteine from S-adenosyl-L-homocysteine
Step 1 of 1: Adenosylhomocysteinase, gene ahcY (Xfasm12_0349), UniProt B0U232, EC 3.13.2.1
  S-adenosyl-L-homocysteine + H2O = L-homocysteine + adenosine [RHEA:21708]
  Cofactors: NAD(+)
  Location: Cytoplasm
  Function: May play a key role in the regulation of the intracellular concentration of adenosylhomocysteine.
  Evidence for the pathway: by sequence model

Pathway: L-homocysteine biosynthesis (amino-acid biosynthesis) in Xylella fastidiosa (strain M12).
